Possible Homo sapiens genes, matched automatically to the figure's text: PARP9, PARP8, PARP15, TIPARP, PARP14, PARP12, PARP4, TNKS, PARP11, PARP6, PARP2, PARP1, TNKS2, PARP3, PARP16, PARP10, PTPN5

Caption: Model for poly(ADP-ribosyl)ation-mediated up-regulation of transcription. See text for details.
Paper: A cellular defense pathway regulating transcription through poly(ADP-ribosyl)ation in response to DNA damage. Stéphane Vispé, et al. Proc Natl Acad Sci U S A. 2000 Aug 29;97(18):9886-9891. PMC27615, Figure 5
Pathway figure: Poly(ADP-ribosyl)ation-mediated up-regulation of transcription
